fosthiazate
Homo sapiens, Comparative Toxicogenomics Database, MeSH C493102

Fosthiazate metabolite affects the activity of protein:
- TP53 (PMID 35435491)
